Alpha-enolase (gene ENO1, UniProt Q9XSJ4, BMDBP00464)

Organism: Bos taurus
Type: enzyme
EC: 4.2.1.11
General function: Carbohydrate transport and metabolism
Specific function: Multifunctional enzyme that, as well as its role in glycolysis, plays a part in various processes such as growth control, hypoxia tolerance and allergic responses. May also function in the intravascular and pericellular fibrinolytic system due to its ability to serve as a receptor and activator of plasminogen on the cell surface of several cell-types such as leukocytes and neurons. Stimulates immunoglobulin production (By similarity).

Pathways:
Carbohydrate degradation; Glycolysis (SMP0087222); Pyruvate from D-glyceraldehyde 3-phosphate: step 4/5

Associated metabolites:
Phosphoenolpyruvic acid; 2-Phosphoglyceric acid; Magnesium; 2-Phospho-D-glyceric acid